Caspase-2-TRAF2-RIP1 complex
Mus musculus, CORUM

This complex activates NF-kappaB and p38 MAPK through the caspase recruitment domain of caspase-2 independently of its proteolytic activity.

Functions: MAPK cascade; I-kappaB kinase/NF-kappaB signaling
Purification: anti tag coimmunoprecipitation;  molecular sieving
Reference: PMID 15590671

Subunits (3):
- Casp2 (caspase 2): Caspase-2 
- Traf2 (TNF receptor-associated factor 2): TNF receptor-associated factor 2
- Ralbp1 (ralA binding protein 1): RalA-binding protein 1
